NHSL1 (Homo sapiens): relations recorded in Comparative Toxicogenomics Database
Gene-to-gene relations here were derived automatically, often by joining two papers through a shared chemical. They need not mean that one gene acts on the other.

NHSL1 has its expression controlled by NOG [PMID 27188386].
NHSL1 is affected by 17beta-estradiol [PMID 31614463]; 2,2',4,4'-Tetrabromodiphenyl ether [PMID 19095052]; 4,4'-sulfonyldiphenol [PMID 31601247]; BKM120 [PMID 36139627]; FR900359 [PMID 37730182]; N(alpha)-methyl-L-tryptophan [PMID 31054353]; Vincristine [PMID 23649840]; aflatoxin B1 [PMID 22100608, 27153756]; all-trans-retinoic acid [PMID 33167477]; benzo[a]pyrene [PMID 19770486, 21569818, 27901495, 30157460, 32234424]; benzo[a]pyrene diol epoxide I [PMID 19150397, 20382639]; caffeine [PMID 35688186]; carbamazepine [PMID 25979313]; cisplatin [PMID 27392435]; crocidolite asbestos [PMID 18687144]; cyclosporin A [PMID 20106945, 21632981, 25562108]; dicrotophos [PMID 28302478]; dorsomorphin [PMID 27188386]; fulvestrant [PMID 31601247]; glycidyl methacrylate [PMID 36641056]; indometacin [PMID 16984733]; ivermectin [PMID 32959892]; methyl methanesulfonate [PMID 23649840]; methylmercury chloride [PMID 26272509, 27188386]; paracetamol [PMID 21420995, 29067470].
NHSL1 is affected by perfluorooctanoic acid [PMID 26879310, 36326898]; phenylmercury acetate [PMID 26272509, 27188386]; sotorasib [PMID 36139627]; sulforaphane [PMID 31838189]; trametinib [PMID 36139627]; triclosan [PMID 30510588].